Protein: ARHGAP5 (Rho GTPase activating protein 5)
Species: Homo sapiens
Database: PhosphoSitePlus regulatory sites
Protein type: GAP; GAP, Rac/Rho; Motility/polarity/chemotaxis
UniProt: Q13017

Modified sites with a known effect (2):
- Y306 phosphorylation: NHPDYEEyINLEGTR | domain RhoGAP-FF1 | function: intracellular localization | process: cell differentiation, altered | PMID 12705864
- Y1109 phosphorylation: KGYSDEIyVVPDDSQ | domain RhoGAP_pG1_pG2 | function: activity, induced | process: cell motility, altered; cell growth, altered | note: inhibits Rho activity, activates Ras activity | PMID 18829532
